Organism: Staphylococcus aureus subsp. aureus USA300_TCH1516
Source: Abasy Atlas

Targets (24):
- USA300HOU_1350, response regulator
- USA300HOU_2034, accessory gene regulator protein C
- scdA (USA300HOU_0270), cell wall biosynthesis protein ScdA
- Sauraur_010100004482, accessory gene regulator protein B
- Sauraur_010100012399, cell division and morphogenesis protein ScdA
- Sauraur_010100004467, accessory gene regulator protein A
- Sauraur_010100012404, sensor histidine kinase LytS
- Sauraur_010100012409, response regulator LytR
- agrB (USA300HOU_2032), accessory gene regulator protein B
- USA300HOU_0997, bifunctional N-acetylmuramoyl-L-alanine amidase/mannosyl-glycoprotein endo-beta-N-acetylglucosaminidase
- USA300HOU_1349, sensor histidine kinase
- lrgB (USA300HOU_0274), antiholin-like protein LrgB
- lrgA (USA300HOU_0273), murein hydrolase regulator LrgA
- Sauraur_010100010266, autolysin
- Sauraur_010100007298, response regulator
- USA300HOU_2035, accessory gene regulator protein A
- USA300HOU_2033, accessory gene regulator protein D
- Sauraur_010100004477, accessory gene regulator protein D
- Sauraur_010100004472, accessory gene regulator protein C
- Sauraur_010100007303, sensor histidine kinase
- Sauraur_010100012414, murein hydrolase regulator LrgA
- USA300HOU_0272, response regulator LytR
- USA300HOU_0271, sensor histidine kinase LytS
- Sauraur_010100012419, murein hydrolase regulator LrgB

Regulon: Sauraur_010100010521 regulon
